One subsystem of iECS88_1305, a genome-scale metabolic model of Escherichia coli S88: 6 reactions and 9 genes.

1. Glutaminase, EC 6.3.5.2, 4.3.3.6, 6.3.5.5, 1.4.7.1, 6.3.5.4, 3.5.1.2, 6.3.4.2, 1.4.1.13, 3.5.1.38
   L-Glutamine + H2O → L-Glutamate + Ammonium  (periplasm)
   Genes: ansB [ECS88_3239]

2. Glutamine synthetase, EC 6.3.1.2
   ATP + L-Glutamate + Ammonium → ADP + L-Glutamine + H+ + Phosphate  (cytosol)
   Genes: glnA [ECS88_4320]

3. Glutaminase, EC 6.3.5.2, 4.3.3.6, 6.3.5.5, 1.4.7.1, 6.3.5.4, 3.5.1.2, 6.3.4.2, 1.4.1.13, 3.5.1.38
   L-Glutamine + H2O → L-Glutamate + Ammonium  (cytosol)
   Genes: pabB [ECS88_1864] or ybaS [ECS88_0486] or yneH [ECS88_1601]

4. Glutamate Decarboxylase, EC 4.1.1.15
   L-Glutamate + H+ → 4-Aminobutanoate + CO2  (cytosol)
   Genes: gadB [ECS88_1581]

5. Glutamate dehydrogenase (NADP), EC 1.4.1.13, 1.4.1.3, 1.4.1.4
   L-Glutamate + H2O + NADP+ ⇌ 2-Oxoglutarate + H+ + NADPH + Ammonium  (cytosol)
   Genes: gdhA [ECS88_1812]

6. Glutamate synthase (NADPH), EC 1.4.1.13
   2-Oxoglutarate + L-Glutamine + H+ + NADPH → 2 L-Glutamate + NADP+  (cytosol)
   Genes: gltB [ECS88_3596] and gltD [ECS88_3597]

Subsystem: Glutamate Metabolism